Pathway: lipoprotein biosynthesis (signal peptide cleavage)
Organism: Bacillus velezensis (strain DSM 23117 / BGSC 10A6 / LMG 26770 / FZB42) (Bacillus amyloliquefaciens subsp. plantarum)

Class: Protein modification

Member: Lipoprotein signal peptidase, gene lspA (RBAM_015280), UniProt A7Z4G5, EC 3.4.23.36
  Release of signal peptides from bacterial membrane prolipoproteins. Hydrolyzes -Xaa-Yaa-Zaa-|-(S,diacylglyceryl)Cys-, in which Xaa is hydrophobic (preferably Leu), and Yaa (Ala or Ser) and Zaa (Gly or Ala) have small, neutral side chains.
  Location: Cell membrane; Multi-pass membrane protein
  Function: This protein specifically catalyzes the removal of signal peptides from prolipoproteins.
  Evidence for the pathway: by sequence model
